One subsystem of iECUMN_1333, a genome-scale metabolic model of Escherichia coli UMN026: 14 reactions and 14 genes.

1. D-serine dehydrogenase
   NADP+ + D-Serine <-> 2-Aminomalonate semialdehyde + H+ + NADPH  (cytosol)
   Genes: ydfG [ECUMN_1806]

2. L-serine dehydrogenase, EC 1.1.1.276
   NADP+ + L-Serine <-> 2-Aminomalonate semialdehyde + H+ + NADPH  (cytosol)
   Genes: ydfG [ECUMN_1806]

3. Glycerate kinase, EC 2.7.1.31, 2.7.1.165
   ATP + (R)-Glycerate -> D-Glycerate 2-phosphate + ADP + H+  (cytosol)
   Genes: garK [ECUMN_3606]

4. N-methyltryptophan oxidase, EC 1.5.3.2
   N-Methyltryptophan + H2O + O2 -> Formaldehyde + Hydrogen peroxide + L-Tryptophan  (cytosol)
   Genes: solA [ECUMN_1233]

5. Phosphoglycerate dehydrogenase, EC 1.1.1.95
   3-Phospho-D-glycerate + NAD+ -> 3-Phosphohydroxypyruvate + H+ + NADH  (cytosol)
   Genes: serA [ECUMN_3254]

6. Phosphoserine transaminase, EC 2.6.1.52
   3-Phosphohydroxypyruvate + L-Glutamate -> 2-Oxoglutarate + O-Phospho-L-serine  (cytosol)
   Genes: serC [ECUMN_1100]

7. Phosphoserine phosphatase (L-serine), EC 3.1.3.3
   H2O + O-Phospho-L-serine -> Phosphate + L-Serine  (cytosol)
   Genes: serB [ECUMN_5012]

8. Glycine hydroxymethyltransferase, reversible, EC 2.1.2.1
   L-Serine + 5,6,7,8-Tetrahydrofolate <-> Glycine + H2O + 5,10-Methylenetetrahydrofolate  (cytosol)
   Genes: glyA [ECUMN_2871]

9. Glycine C-acetyltransferase, EC 2.3.1.29, 2.3.1.37
   Acetyl-CoA + Glycine <-> L-2-Amino-3-oxobutanoate + CoA  (cytosol)
   Genes: kbl [ECUMN_4134]

10. L-serine deaminase, EC 4.3.1.15, 4.3.1.19, 4.3.1.17
   L-Serine -> Ammonium + Pyruvate  (cytosol)
   Genes: sdaB [ECUMN_3126] or sdaA [ECUMN_2106] or sdaA [ECUMN_2106] or tnaA [ECUMN_4239]

11. Phospho-L-serine phosphatase (periplasmic), EC 3.1.3.3
   H2O + O-Phospho-L-serine -> Phosphate + L-Serine  (periplasm)
   Genes: aphA [ECUMN_4591]

12. Sarcosine oxidase, EC 1.5.3.1
   H2O + O2 + Sarcosine -> Formaldehyde + Glycine + Hydrogen peroxide  (cytosol)
   Genes: solA [ECUMN_1233]

13. D-serine deaminase, EC 4.3.1.18
   D-Serine -> Ammonium + Pyruvate  (cytosol)
   Genes: dsdA [ECUMN_2695]

14. L-threonine dehydrogenase, EC 1.1.1.103
   NAD+ + L-Threonine -> L-2-Amino-3-oxobutanoate + H+ + NADH  (cytosol)
   Genes: tdh [ECUMN_4133]

Subsystem: Glycine and Serine Metabolism